# IGF2BP3
Organism: Homo sapiens

Complexes listed under this subunit:
- IGF2BP3 x2 [PDB; PDB:6fqr, PDB:6fq1]